Enzyme: 3-methyl-2-oxobutanoate dehydrogenase (ferredoxin)
EC 1.2.7.7
Class: Oxidoreductases > Acting on the aldehyde or oxo group of donors > With an iron-sulfur protein as acceptor
Systematic name: 3-methyl-2-oxobutanoate:ferredoxin oxidoreductase (decarboxylating; CoA-2-methylpropanoylating)
Also called: 2-ketoisovalerate ferredoxin reductase; 3-methyl-2-oxobutanoate synthase (ferredoxin); VOR; branched-chain ketoacid ferredoxin reductase; branched-chain oxo acid ferredoxin reductase; keto-valine-ferredoxin oxidoreductase; ketoisovalerate ferredoxin reductase; 2-oxoisovalerate ferredoxin reductase

## Reaction
- 3-methyl-2-oxobutanoate + CoA + 2 oxidized ferredoxin = S-(2-methylpropanoyl)-CoA + CO2 + 2 reduced ferredoxin + H+

## Reactions in KEGG
- 4-Methyl-2-oxopentanoate + CoA + 2 Oxidized ferredoxin <=> 3-Methylbutanoyl-CoA + CO2 + 2 Reduced ferredoxin + H+ (R08566)
- (S)-3-Methyl-2-oxopentanoic acid + CoA + 2 Oxidized ferredoxin <=> (S)-2-Methylbutanoyl-CoA + CO2 + 2 Reduced ferredoxin + H+ (R08567)
- 3-Methyl-2-oxobutanoic acid + CoA + 2 Oxidized ferredoxin <=> 2-Methylpropanoyl-CoA + CO2 + 2 Reduced ferredoxin + H+ (R07160)

## Substrates
- 3-methyl-2-oxobutanoate; CoA; oxidized ferredoxin

## Products
- S-(2-methylpropanoyl)-CoA; CO2; reduced ferredoxin; H+

## Pathways
- Valine, leucine and isoleucine degradation (map00280)
- Metabolic pathways (map01100)

## Comment
- The enzyme is CoA-dependent and contains thiamine diphosphate and iron-sulfur clusters. Preferentially utilizes 2-oxo-acid derivatives of branched chain amino acids, e.g. 3-methyl-2-oxopentanoate, 4-methyl-2-oxo-pentanoate, and 2-oxobutanoate. This enzyme is a member of the 2-oxoacid oxidoreductases, a family of enzymes that reversibly catalyse the oxidative decarboxylation of different 2-oxoacids to form their CoA derivatives, and are differentiated based on their substrate specificity. For examples of other members of this family, see EC 1.2.7.1, pyruvate synthase, and EC 1.2.7.3, 2-oxoglutarate synthase.

## Orthologs
- 2-oxoisovalerate ferredoxin oxidoreductase delta subunit (vorD, K00188)
- 2-oxoisovalerate ferredoxin oxidoreductase alpha subunit (vorA, K00186)
- 2-oxoisovalerate ferredoxin oxidoreductase beta subunit (vorB, K00187)
- 2-oxoisovalerate/pyruvate ferredoxin oxidoreductase gamma subunit (vorG, porG, K00189)

## History
- EC 1.2.7.7 created 2003

## References
- Buchanan BB. Role of ferredoxin in the synthesis of alpha-ketobutyrate from propionyl coenzyme A and carbon dioxide by enzymes from photosynthetic and nonphotosynthetic bacteria. J Biol Chem 244:4218-23 (1969) PMID:5800441
- Heider J et al. Characterization of 2-ketoisovalerate ferredoxin oxidoreductase, a new and reversible coenzyme A-dependent enzyme involved in peptide fermentation by hyperthermophilic archaea. J Bacteriol 178:780-7 (1996) PMID:8550513
- Tersteegen A et al. Structures and functions of four anabolic 2-oxoacid oxidoreductases in Methanobacterium thermoautotrophicum. Eur J Biochem 244:862-8 (1997) PMID:9108258
- Schut GJ et al. 2-keto acid oxidoreductases from Pyrococcus furiosus and Thermococcus litoralis. Methods Enzymol 331:144-58 (2001) PMID:11265457
